Pathway figure: Proposed MPs biosynthetic pathway in M
Paper: RNA-Seq Insight into the Impact and Mechanisms of Methyl Donor and Glycine Betaine Osmoprotectant on Polyketide Secondary Metabolism in Monascus purpureus M1. Zheng Liu, et al. J Fungi (Basel). 2025 Apr;11(4). PMC12028682, F10
Automatic matches of the figure's words to Homo sapiens gene names (unchecked): ACY1, APP, NOL3, DNPH1, CBX8, MPZ, MPHOSPH6

Caption: The proposed MPs biosynthetic pathway in M. purpureus M1 incorporates the regulation of key genes based on various treatments [56,62,67,70,74,75]. Red indicates upregulation, blue downregulation, and purple indicates mixed regulation at different GB treatment time points, with gray showing no significant regulation and white indicating genes not analyzed
